Category: Most carcinoma cell lines
Organism: Homo sapiens
Source: UniProt tissue, tissue

Members (2):
- TNFAIP8L1, TNFAIP8L3